Borealin
KEGG ortholog K11514
Symbol: CDCA8

## Functional classification
- KEGG Orthology (KO) > Brite Hierarchies > Protein families: genetic information processing > Chromosome and associated proteins
- Chromosome and associated proteins > Eukaryotic type > Centromeric chromatin formation proteins > Kinetochore proteins > CPC (chromosomal passenger complex)

## Genes in model organisms
- Homo sapiens (human): CDCA8
- Mus musculus (house mouse): Cdca8
- Rattus norvegicus (rat): Cdca8
- Danio rerio (zebrafish): cdca9, cdca8

## References
- Gassmann R et al. Borealin: a novel chromosomal passenger required for stability of the bipolar mitotic spindle. J Cell Biol 166:179-91 (2004) doi:10.1083/jcb.200404001
- Jelluma N et al. Mps1 phosphorylates Borealin to control Aurora B activity and chromosome alignment. Cell 132:233-46 (2008) doi:10.1016/j.cell.2007.11.046
